Organisms with evidence: Agapanthus africanus, Delphinium grandiflorum, Silene dioica
Source: PlantCyc 17.0

Steps:
1. delphinidin-3-O-β-D-glucoside + UDP-β-L-rhamnose => delphinidin 3-O-rutinoside + UDP + H+ (EC 2.4.1)
   enzyme: delphinidin 3-O-glucoside 6"-O-rhamnosyltransferase [Silene dioica], gene not recorded; activated by Mn2+, Co2+, Mg2+; inhibited by N-ethylmaleimide, p-chloromercuribenzoate. Note: The enzyme catalyzing the transfer of the rhamnose moiety from UDP-L-rhamnose to the 3-O-glucose of anthocyanidin 3-O-glucoside, i.e. anthocyanidin 3-O-glucoside-6"-O-rhamnosyltransferase was partially purified from petals of Silene dioica. The enzyme preferred the anthocyanidin 3-monoglucoside over the anthocyanidin 3,5-diglucoside. It was proposed that the gene N in Silene dioica controls the production of the enzyme because mutant plants lacking the N gene did not express any rhamnosyltransferase activity.
2. delphinidin 3-O-rutinoside + 1-O-4-hydroxybenzoyl-β-D-glucose => delphinidin 3-O-rutinoside-7-O-glucoside + 4-hydroxybenzoate (EC 2.4.1)
   enzyme: delphinidin 3-O-rutinoside 7-O-glucosyltransferase (acyl-glucose dependent) [Agapanthus africanus], encoded by AA7GT; evidence: PMID 22673029. Note: Using degenerated primers based on peptide sequences from the purified Dianthus caryophyllus anthocyanidin 3-O-glucoside 5-O-glucosyltransferase (acyl-glucose dependent) the cDNA for an anthocyanin 7-O-glucosyltransferase was obtained from petals of Agapanthus africanus (lily of the Nile) and recombinant expressed in Escherichia coli. The Agapanthus AA7GT showed a high amino acid sequence similarity (58%) with the anthocyanidin 3-O-glucoside 7-O-glucosyltransferase (acyl-glucose dependent) isolated from Delphinium grandiflorum. The unpurified recombinant anthocyanin 7-O-glucosyltransferase (AA7GT) was shown to glucosylate anthocyanidin 3-O-glucoside such as cyanidin-3-O-β-D-glucoside, pelargonidin-3-O-β-D-glucoside and delphinidin-3-O-β-D-glucoside forming the corresponding cyanidin 3,7-di-O-β-D-glucoside, pelargonidin 3,7-di-O-β-D-glucoside and delphinidin 3,7-di O-β-D-glucoside. However, the enzyme cannot use anthocyanidin 3,5-diglucoside indicating the high specificity for anthocyanidin 3-O-monoglucoside and the 7-O-position of the A-ring. The enzyme was able to utilize various acyl-glucose molecules, including benzoyl-glucose derivatives such as 1-O-vanilloyl-β-D-glucose, 1-O-4-hydroxybenzoyl-β-D-glucose and 1-O-feruloyl-β-D-glucose as glucose donors. This is the first acyl-glucose dependent anthocyanidin 3-O-glucoside 7-O-glucosyltransferase described in a monocotyledonous plant. The anthocyanin 7-O-glucosyltransferase (AA7GT) specifically transfers glucose to the 7-position of the A-ring and to no other position of the anthocyanidins. The structural composition, i.e. conserved motifs and nucleophilic glutamic acid residues of the enzyme characterizes it as a GH1 (glycoside hydrolase) enzyme. However, the in vitro activity of AA7GT is the transfer of a glucose from an acyl-glucose donor to the 7-O-position of an anthocyanidin 3-O-glucoside. During flower development AA7GT is highly expressed in petals however later than other genes involved in anthocyanin biosynthesis. There was no expression been found in stems and peduncles of Agapanthus. The AA7GT is probably localized in the vacuole as indicated by the putative vacuole transit peptide sequence found in the protein. The high structural and functional similarity with the dicotyledonous AA7GT of Delphinium grandiflorum indicates that the acyl-glucose dependent anthocyanidin 3-O-glucosyltransferases of the GH (glycosyl hydrolase) 1 group may have been evolved before the divergence of monocots and dicots.
   enzyme: delphinidin 3-O-rutinoside 7-O-glucosyltransferase (acyl-glucose dependent) [Delphinium grandiflorum], encoded by AA7GT; evidence: PMID 20971893. Note: The 7-O-glucosylation of anthocyanins has been described in petals of delphinium (Delphinium grandiflorum), Cineraria, Himalayan blue poppy (Meconopsis grandis), and anemone (Anemone coronaria) flowers The activity of an anthocyanin 5-O-glucosyltransferase has been identified, purified and characterized from petals of Dianthus caryophyllus (carnation). Using degenerated primers based on peptide sequences from the purified anthocyanin 5-O-glucosyltransferase (AA5GT) the cDNA for an anthocyanin 7-O-glucosyltransferase was obtained from petals of Delphinium grandiflorum and recombinant expressed in Escherichia coli. The recombinant anthocyanin 7-O-glucosyltransferase (BGLUL) was shown to glucosylate anthocyanidin 3-O-glucoside such as cyanidin-3-O-β-D-glucoside, pelargonidin-3-O-β-D-glucoside and delphinidin-3-O-β-D-glucoside into cyanidin 3,7-di-O-β-D-glucoside, pelargonidin 3,7-di-O-β-D-glucoside and delphinidin 3,7-di O-β-D-glucoside, respectively. The enzyme was able to utilize various acyl-glucose molecules, including benzoyl-glucose derivatives such as 1-O-vanilloyl-β-D-glucose and 1-O-4-hydroxybenzoyl-β-D-glucose as glucose donors. Interestingly, the anthocyanin 7-O-glucosyltransferase (BGLUL) specifically transfers glucose to the 7-position of the A-ring and to no other position of the anthocyanidins. The structural composition, i.e. conserved motifs and nucleophilic glutamic acid residues of the enzyme characterizes it as a GH1 (glycoside hydrolase) enzyme. However, the in vitro activity of BGLUL is clearly the transfer of a glucose from an acyl-glucose to the 7-O-position of an anthocyanidin 3-O-glucoside. Although the enzyme acts as β-glucosidase only on acyl-glucoses and cyanidin 3,7-di-O-β-D-glucoside yielding cyanidin-3-O-β-D-glucoside its relative activity in comparison to the glucosyltransferase activity is considerably lower (4%). It is proposed that the unusual properties of the enzyme have been arisen as an evolutionary adaption to the host plant. The BGLUL is probably localized in the vacuole as indicated by the putative vacuole transit peptide sequence found in the protein and also according to the appearance of the green fluorescent protein (GFP)-BGLUL fusion construct in vacuoles of onion cells.
3. delphinidin 3-O-rutinoside-7-O-glucoside + 1-O-4-hydroxybenzoyl-β-D-glucose => delphinidin 3-O-rutinoside-7-O-(6-O-(p-hydroxybenzoyl)-glucoside) + D-glucopyranose (EC 2.3.1)
   enzyme: delphinidin 7-O-glucoside acyltransferase (acyl-glucose dependent) [Delphinium grandiflorum], encoded by SCPL2; located in vacuole; evidence: PMID 24179131. Note: The activity of an acyl-glucose dependent anthocyanin glucoside(s) acyltransferase (AA7G-AT/AA7GBG-AT) was identified in crude extracts isolated from sepals of Delphinium grandiflorum. The anthocyanin glucoside(s) acyltransferase belongs to the group of serine-carboxy-peptidase-like (SCPL) proteins and catalyzes the transfer of 4-hydroxybenzoate to the glucose moieties of anthocyanin glucosides. It could be demonstrated that the enzymatic crude extract accepted the substrates delphinidin 3-O-rutinoside-7-O-glucoside (Dp3R) and delphinidin 3-O-rutinoside-7-O-(6-O-(4-O-(glucosyl)-oxybenzoyl)-glucoside) (Dp3R7GBG) which generates delphinidin 3-O-rutinoside-7-O-(6-O-(p-hydroxybenzoyl)-glucoside) (Dp3R7G) and violdelphin [Dp3R7d(BG)], respectively. Also the cyanidin glucosides cyanidin 3,7-di-O-β-D-glucoside (Cy3,7dG) and cyanidin 3-O-glucoside-7-O-(6-O-(4-O-(glucosyl)-oxybenzoyl)-glucoside) (Cy3G7GBG) were efficiently conversed to cyanidin 3-O-glucoside-7-O-(6-O-(p-hydroxybenzoyl)-glucoside) (Cy3G7BG) and cyanidin 3-O-glucoside-7-O-(6-O-(4-O-(6-O-(p-hydroxybenzoyl)-glucosyl)-oxybenzoyl)-glucoside) [Cy3G7d(BG)], respectively. Although the cDNA (SCPL2) was isolated it could not be successfully expressed yet in a recombinant organism to confirm the in vitro enzymatic activity. However, it was shown in in vivo experiments with white varieties of Delphinium which lack the SCPL2 gene that no AA7G-AT/AA7GBG-AT activity could be observed and only desacylated anthocyanidin glucoside intermediates accumulated which strongly indicated a correlation between AA7G-AT/AA7GBG-AT activity and the SCPL2 gene. It remains to clarify whether SCPL2 encodes for the AA7G-AT activity, the AA7GBG-AT activity or both. Utilizing green-fluorescent protein (GFP) fused SCPL2 the subcellular localization of the enzyme was found to be in the vacuoles.
4. delphinidin 3-O-rutinoside-7-O-(6-O-(p-hydroxybenzoyl)-glucoside) + 1-O-4-hydroxybenzoyl-β-D-glucose => delphinidin 3-O-rutinoside-7-O-(6-O-(4-O-(glucosyl)-oxybenzoyl)-glucoside) + 4-hydroxybenzoate + H+ (EC 2.4.1)
   enzyme: delphinidin 7-O-(6-O-(p-hydroxybenzoyl)-glucoside) glucosyltransferase (acyl-glucose dependent) [Delphinium grandiflorum], encoded by AA7BG-GT1; located in vacuole; evidence: PMID 24179131. Note: The enzymatic activity of two acyl-glucose dependent anthocyanin 7-O-(6-O-(p-hydroxybenzoyl)-glucoside) glucosyltransferases (AA7BG-GT1 and AA7BG-GT2) were identified in crude extracts from sepals of Delphinium grandiflorum. AA7BG-GT1 was able to transfer a glucose molecule to the p-hydroxybenzoyl moiety at the 7-O-side chain of the anthocyanin core, i.e. converting delphinidin 3-O-rutinoside-7-O-(6-O-(p-hydroxybenzoyl)-glucoside) and cyanidin 3-O-glucoside-7-O-(6-O-(p-hydroxybenzoyl)-glucoside) to delphinidin 3-O-rutinoside-7-O-(6-O-(4-O-(glucosyl)-oxybenzoyl)-glucoside) and cyanidin 3-O-glucoside-7-O-(6-O-(4-O-(glucosyl)-oxybenzoyl)-glucoside), respectively. The preferred acyl-donor was 1-O-4-hydroxybenzoyl-β-D-glucose which served as zwitterdonor for both the glucosyl- and the acyltransferases furnishing the anthocyanin molecule with glucosyl and acyl groups. Although AA7BG-GT1 accepted other acyl-glucoses as well 1-O-4-hydroxybenzoyl-β-D-glucose was the only acyl-glucose donor found in Delphinium sepals and therefore considered the main naturally occurring resource. The cDNA encoding AA7BG-GT1 was recombinant expressed in E. coli and partially purified for the confirmation of in vitro activity and determination of catalytic properties. It could be shown that AA7BG-GT1 was highly expressed in sepals at stage 3 of Delphinium. Utilizing green-fluorescent protein (GFP) fused AA7BG-GT1 the subcellular localization of the enzyme was found to be in the vacuoles.
   enzyme: delphinidin 7-O-(6-O-(p-hydroxybenzoyl)-glucoside) glucosyltransferase (acyl-glucose dependent) [Delphinium grandiflorum], encoded by AA7BG-GT2; located in vacuole; evidence: PMID 24179131. Note: The enzymatic activity of two acyl-glucose dependent anthocyanin 7-O-(6-O-(p-hydroxybenzoyl)-glucoside) glucosyltransferases (AA7BG-GT1 and AA7BG-GT2) were identified in crude extracts from sepals of Delphinium grandiflorum. AA7BG-GT2 was able to transfer a glucose molecule to the p-hydroxybenzoyl moiety at the 7-O-side chain of the anthocyanin core, i.e. converting delphinidin 3-O-rutinoside-7-O-(6-O-(p-hydroxybenzoyl)-glucoside) and cyanidin 3-O-glucoside-7-O-(6-O-(p-hydroxybenzoyl)-glucoside) to delphinidin 3-O-rutinoside-7-O-(6-O-(4-O-(glucosyl)-oxybenzoyl)-glucoside) and cyanidin 3-O-glucoside-7-O-(6-O-(4-O-(glucosyl)-oxybenzoyl)-glucoside), respectively. The preferred acyl-donor was 1-O-4-hydroxybenzoyl-β-D-glucose which served as zwitterdonor for both the glucosyl- and the acyltransferases furnishing the anthocyanin molecule with glucosyl and acyl groups. Although AA7BG-GT2 accepted other acyl-glucoses as well 1-O-4-hydroxybenzoyl-β-D-glucose was the only acyl-glucose donor found in Delphinium sepals and therefore considered the main naturally occurring resource. The cDNA encoding AA7BG-GT2 was recombinant expressed in E. coli and partially purified for the confirmation of in vitro activity and determination of catalytic properties. It could be shown that AA7BG-GT2 was highly expressed in sepals at stage 3 of Delphinium. Utilizing green-fluorescent protein (GFP) fused AA7BG-GT2 the subcellular localization of the enzyme was found to be in the vacuoles.
5. delphinidin 3-O-rutinoside-7-O-(6-O-(4-O-(glucosyl)-oxybenzoyl)-glucoside) + 1-O-4-hydroxybenzoyl-β-D-glucose => violdelphin + D-glucopyranose (EC 2.3.1)
   enzyme: delphinidin 7-O-(6-O-(4-O-(glucosyl)-oxybenzoyl)-glucoside) acyltransferase (acyl-glucose dependent [Delphinium grandiflorum], encoded by SCPL2; located in vacuole; evidence: PMID 24179131. Note: The activity of an acyl-glucose dependent anthocyanin glucoside(s) acyltransferase (AA7G-AT/AA7GBG-AT) was identified in crude extracts isolated from sepals of Delphinium grandiflorum. The anthocyanin glucoside(s) acyltransferase belongs to the group of serine-carboxy-peptidase-like (SCPL) proteins and catalyzes the transfer of 4-hydroxybenzoate to the glucose moieties of anthocyanin glucosides. It could be demonstrated that the enzymatic crude extract accepted the substrates delphinidin 3-O-rutinoside-7-O-glucoside (Dp3R) and delphinidin 3-O-rutinoside-7-O-(6-O-(4-O-(glucosyl)-oxybenzoyl)-glucoside) (Dp3R7GBG) which generates delphinidin 3-O-rutinoside-7-O-(6-O-(p-hydroxybenzoyl)-glucoside) (Dp3R7G) and violdelphin [Dp3R7d(BG)], respectively. Also the cyanidin glucosides cyanidin 3,7-di-O-β-D-glucoside (Cy3,7dG) and cyanidin 3-O-glucoside-7-O-(6-O-(4-O-(glucosyl)-oxybenzoyl)-glucoside) (Cy3G7GBG) were efficiently conversed to cyanidin 3-O-glucoside-7-O-(6-O-(p-hydroxybenzoyl)-glucoside) (Cy3G7BG) and cyanidin 3-O-glucoside-7-O-(6-O-(4-O-(6-O-(p-hydroxybenzoyl)-glucosyl)-oxybenzoyl)-glucoside) [Cy3G7d(BG)], respectively. Although the cDNA (SCPL2) was isolated it could not be successfully expressed yet in a recombinant organism to confirm the in vitro enzymatic activity. However, it was shown in in vivo experiments with white varieties of Delphinium which lack the SCPL2 gene that no AA7G-AT/AA7GBG-AT activity could be observed and only desacylated anthocyanidin glucoside intermediates accumulated which strongly indicated a correlation between AA7G-AT/AA7GBG-AT activity and the SCPL2 gene. It remains to clarify whether SCPL2 encodes for the AA7G-AT activity, the AA7GBG-AT activity or both. Utilizing green-fluorescent protein (GFP) fused SCPL2 the subcellular localization of the enzyme was found to be in the vacuoles.

Genes (4): AA7GT, SCPL2, AA7BG-GT1, AA7BG-GT2

This is the pathway violdelphin biosynthesis

Identifier: PWY-7458
Pathway class: Anthocyanin Biosynthesis
Linked pathways: delphinidin-3-O-β-D-glucoside -> anthocyanin biosynthesis (delphinidin 3-O-glucoside)
Expected taxonomic range: Magnoliopsida
References: PMID 19554240, 7763601, 17174991, 12353624, 20971893, 22673029, 24179131

Summary:
The occurrence of 7-polyacylated anthocyanins as the main pigments inducing blue color(s) in flowers has been reported from various plant families [PMID 19554240]. Many of them are delphinidin derivatives which have been found in the Campanulaceae family, for instance violdelphin (this pathway) [PMID 7763601], campanin [PMID 7763601] and platyconin but also in the Asteracea family where cinerarin dominates and the Goodeniaceae family with Leschenaultia blue anthocyanin 1 as the principal blue flower pigment [PMID 17174991]. The formation and color depth of the blue hues depend on the developmental stage of the sepals during anthesis [PMID 12353624] or the genetic constitution of the plants which in turn reflects the activation and specificities of the involved enzymes. The formation of delphinidin 3-O-rutinoside from delphinidin-3-O-β-D-glucoside is considered the first committed step in the violdelphin biosynthesis followed by the crucial step of the 7-O-glucosylation of the delphinidin 3-rutinoside to yield delphinidin 3-O-rutinoside-7-O-glucoside [PMID 20971893, 22673029]. The anthocyanin 3,7-diglucosides are also the initial point for the biosynthesis of pigments other than delphinidin derivatives (see cyanidin 3,7-diglucoside polyacylation biosynthesis). The noteworthiness of this pathway is the utilization of one acyl-glucose donor, i.e. 1-O-4-hydroxybenzoyl-β-D-glucose by both glucosyltransferases and acetyltransferases which further furnish the delphinidin 7-O-side chain. The donor provides both glucosyl- and p-hydroxybenzoyl groups and in doing so serves as a zwitter donor in the violdelphin biosynthesis [PMID 24179131]. The two acylation steps in the pathway, i.e. the conversion of delphinidin 3-O-rutinoside-7-O-glucoside to delphinidin 3-O-rutinoside-7-O-(6-O-(p-hydroxybenzoyl)-glucoside) and delphinidin 3-O-rutinoside-7-O-(6-O-(4-O-(glucosyl)-oxybenzoyl)-glucoside) to violdelphin have been demonstrated in crude extracts from sepals of Delphinium grandiflorum. Although the cDNA (SCPL2) for the acyl-glucose dependent anthocyanin glucoside(s) acyltransferase was obtained the expression in an recombinant organism failed but its molecular function could be confirmed in vivo in white Delphinium varieties where the gene was absent [PMID 24179131]. Two cDNA's encoding for the acyl-glucose dependent anthocyanin 7-O-(6-O-(p-hydroxybenzoyl)-glucoside) glucosyltransferase catalyzing the conversion of delphinidin 3-O-rutinoside-7-O-(6-O-(p-hydroxybenzoyl)-glucoside) to delphinidin 3-O-rutinoside-7-O-(6-O-(4-O-(glucosyl)-oxybenzoyl)-glucoside) were also isolated, expressed in E. coli and biochemically identified. Both, glucosyltransferase and acyltransferase were localized to the vacuole which coincides with the localization of violdelphin [PMID 24179131] and the occurrence of other enzymes of the pathway [PMID 20971893, 22673029].
